Platelets, Petechiae, and Preservation of the Vascular Wall
Platelets, Petechiae, and Preservation of the Vascular Wall. Ralph L. Nachman, et al. N Engl J Med. 2008 Sep 18;359(12):1261-1270. PMC2935201, F3

In the steady state, transmembrane vascular-endothelium cadherin molecules form a calcium-dependent zipperlike structure across adjacent cell membranes, through homophilic interactions. The cytoplasmic tails of the cadherin are part of an intracellular macromolecular complex including β-catenin, P120, α-catenin, vascular endothelial growth factor (VEGF) receptor 2 (VEGF-R2), and CD148 phosphatase. The platelet in the steady state maintains the molecular integrity of the adherens junction by constitutively releasing a panoply of endothelial trophogens including brain-derived neurotrophic factor (BDNF), epidermal growth factor (EGF), platelet-activating factor (PAF), sphingosine-1-phosphate (S1P), angiopoietin (ANG), and VEGF A (VEGF-A), among others. These trophogens signal through their respective receptors (BDNF-R, which binds BDNF; EGF-R, which binds EGF; endothelial differentiation gene 1 [EDG1], which binds S1P; angiopoietin receptor specific to endothelial cells [TIE2], which binds ANG; and PAF-R, which binds PAF), induce endogenous VEGF-A production, and activate the autocrine VEGF-A loop, which in turn induces VEGF-R2 phosphorylation, which is required for maintenance of the stability of the zipper. Specific phosphorylation sites of the catenin and cadherin constituents in the complex control stability and integrity of the intercellular junction and facilitate cytoskeletal attachment through F-actin. The paracrine pathway of exogenous VEGF-A signaling promotes survival in the steady state but proliferation in the nonsteady state. Shear stress at the luminal surface of the vessel wall and the platelet membrane may participate in the constitutive triggering of these platelet responses. PAF denotes platelet activating factor, and VE vascular endothelial.

Possible Homo sapiens genes, matched automatically to the figure's text: BDNF, EGF, VEGFA, EGFR, CTNNB1
